VCX3B (Homo sapiens): relations recorded in Comparative Toxicogenomics Database

VCX3B is affected by benzo[a]pyrene [PMID 27901495]; copper(II) sulfate [PMID 19549813]; paracetamol [PMID 26690555]; thapsigargin [PMID 29453283].